Pathway figure: Proposed model of lipid metabolism regulation in HER-2 positive breast cancer
Paper: Compound C enhances the anticancer effect of aspirin in HER-2-positive breast cancer by regulating lipid metabolism in an AMPK-independent pathway. Ying Wu, et al. Int J Biol Sci. 2020;16(4):583-597. PMC6990926, F7
Possible Homo sapiens genes, matched automatically to the figure's text: MYC, SREBF1, ACLY, FASN, PRKAG2, PRKAA1, PRKAA2, PRKAB1, PRKAB2, PRKAG1, PRKAG3

Caption: Proposed model of lipid metabolism regulation in HER-2 positive breast cancer. Aspirin and Compound C inhibit c-myc synergistically. Upon c-myc signaling inhibition, the SREBP1 and its target gene expression are downregulated sequentially, which leads to decreased lipid biosynthesis and cell growth.
